Pathway figure: Six candidate pathways identified by pathway topology analysis that have a significant impact on yam tuber dormancy regulation
Paper: Comparative Metabolomics Profiling Reveals Key Metabolites and Associated Pathways Regulating Tuber Dormancy in White Yam (Dioscorea rotundata Poir.). Jeremiah S. Nwogha, et al. Metabolites. 2023 May;13(5). PMC10223290, F9

Caption: Six candidate pathways identified by pathway topology analysis that have a significant impact on yam tuber dormancy regulation. (a) is linoleic acid metabolic pathway, it exerted a maximum impact of 1, on a scale of 0 to 1. (b) is phenylalanine metabolic pathway, it exerted an impact of 0.79. (c) is galactose metabolic pathway with an impact value of 0.76. (d) is starch and sucrose metabolic pathway with an impact value of 0.59. (e) is Alanine–aspartate–glutamine metabolic pathway with an impact value of 0.57. (f) is the purine metabolic pathway with an impact value of 0.54.
